4-carboxy-3-hydroxybutanoyl-coa (cpd16643) in ModelSEED biochemistry

Formed in:
- H2O + Glutaconyl-1-CoA <=> 4-carboxy-3-hydroxybutanoyl-coa (rxn12255)
Consumed in:
- NAD + 4-carboxy-3-hydroxybutanoyl-coa <=> NADH + 4-carboxy-3-oxobutanoyl-coa (rxn12256)